MED1 (Homo sapiens): relations recorded in PhosphoSitePlus

MED1 has its phosphorylation controlled by ATM [PMID 17478428, 17525332, 18077418, 19276368, 22496350, 22617229 and 3 more]; CDK2 [PMID 18669648, 18691976, 18847512, 19276368, 19369195, 19413330 and 28 more]; CDK7 [PMID 12356758, 16314496, 18452278, 21983960, 23850489, 25481872 and 2 more]; CDK9 [PMID 16314496, 18452278, 21552520, 23749302, 23850489, 24275569 and 4 more]; CHEK1 [PMID 21851590]; MAPK1 [PMID 12356758, 16314496, 18452278, 21552520, 21983960, 23749302 and 9 more]; MAPK3 [PMID 12356758, 16314496, 18452278, 21552520, 21983960, 23749302 and 9 more]; PRKDC [PMID 12356758, 16314496, 18452278, 21983960, 23850489, 25481872 and 2 more].